Organism: Homo sapiens
Source: UniProt tissue, tissue

Members (19):
- ADAM23, ALDH9A1, CADPS, CADPS2, DGKI, FSD1, GABBR2, GALNT9, GPR61, KCNH3, KCNMB4, KCNQ5, PJA1, SEPTIN8, SHC3, SHROOM4, SLC29A4, SORL1, TRPC5

Category: Occipital pole